Pathway figure: Biological Timing and Neurodevelopmental Disorders: A Role for Circadian Dysfunction in Autism Spectrum Disorders
Paper: Biological Timing and Neurodevelopmental Disorders: A Role for Circadian Dysfunction in Autism Spectrum Disorders. Ethan Lorsung, et al. Front Neurosci. 2021;15:642745. PMC7994532, F4

Caption: A pathway of melatonin biosynthesis. Melatonin synthesis is the result of the amino acid tryptophan through the intermediate neurotransmitter serotonin. The conversion of serotonin to melatonin is mediated by two enzymes, serotonin N-acetyl transferase (SNAT) and acetylserotonin O-methyltransferase (ASMT). The protein 14-3-3 mediates both of these stepwise interactions.
